Reaction catalysed:
- L-serine O-sulfate + H2O = sulfate + pyruvate + NH4(+) + H(+)
Rhea reactions: L-serine O-sulfate + H2O = sulfate + pyruvate + NH4(+) + H(+) (RHEA:15605)

This is EC 4.3.1.10, serine-sulfate ammonia-lyase.
Class: Lyases (EC 4.-.-.-) > Carbon-nitrogen lyases (EC 4.3.-.-) > Ammonia-lyases (EC 4.3.1.-)
